Heparan Sulfate Proteoglycans
organism not stated, Comparative Toxicogenomics Database, MeSH D019812

Heparan Sulfate Proteoglycans binds to protein:
- FGF2 (PMID 8227197)

Heparan Sulfate Proteoglycans affects the activity of protein:
- FGFR1 (PMID 15923150)

Interactions in context:
- HPSE protein results in increased degradation of Heparan Sulfate Proteoglycans (PMID 16391819)
- KNG1 protein results in increased abundance of Heparan Sulfate Proteoglycans (PMID 12639806)
